(Gal)1 (GlcNAc)3 (LFuc)2 (Man)2 (Asn)1
KEGG glycan G04958

## Properties
Mass: 1388.3 (Asn)
Composition: (Gal)1 (GlcNAc)3 (LFuc)2 (Man)2 (Asn)1

## Cross-references
CCSD
GlyTouCan: G67220DU
JCGGDB: JCGG-STR029184
